PLPP1, phospholipid phosphatase 1 (Homo sapiens)
================================================

Lipid-related gene in the LIPID MAPS Proteome Database (LMP015043). Gene ID 8611. UniProt O14494.

Synonyms: LPP1; PAP2; LLP1a; PAP-2a; PPAP2A;
Map Location: 5q11.2
EC Number: 3.1.3.4
Summary: The protein encoded by this gene is a member of the phosphatidic acid phosphatase (PAP) family. PAPs convert phosphatidic acid to diacylglycerol, and function in synthesis of glycerolipids and in phospholipase D-mediated signal transduction. This enzyme is an integral membrane glycoprotein that plays a role in the hydrolysis and uptake of lipids from extracellular space. Alternate splicing results in multiple transcript variants of this gene. [provided by RefSeq, May 2013]
KEGG pathways: Fat digestion and absorption; Fc gamma R-mediated phagocytosis
Reactome pathways: Sphingolipid de novo biosynthesis
GO function: phosphatidate phosphatase activity (IDA)
GO process: androgen receptor signaling pathway (NAS); germ cell migration (TAS); intracellular steroid hormone receptor signaling pathway (TAS); lipid metabolic process (NAS); negative regulation of cell proliferation (NAS); phospholipid dephosphorylation (TAS); protein dephosphorylation (IEA); protein kinase C-activating G-protein coupled receptor signaling pathway (TAS); regulation of lipid metabolic process (NAS); small molecule metabolic process (TAS); sphingolipid biosynthetic process (TAS); sphingolipid metabolic process (TAS)
GO component: extracellular vesicular exosome (IDA); integral component of plasma membrane (NAS); membrane (IDA); plasma membrane (TAS)
Domains: Lipid phosphate phosphohydrolase 1; Phosphatidic acid phosphatase type 2/haloperoxidase